Reaction: 3 Hydroxy 4Z decenoyl CoA + NAD(+) = 3 oxo 4Z decenoyl CoA + NADH
Not balanced or not checked.

The same reaction in each source database:
- BiGG: H+ + Nicotinamide adenine dinucleotide - reduced + 3 oxo 4Z decenoyl CoA = Nicotinamide adenine dinucleotide + 3 Hydroxy 4Z decenoyl CoA

Names: 3 hydroxyacyl CoA dehydrogenase 3 oxo 4Z decenyl CoA

Source identifiers: BiGG HACD33i
MetaNetX MNXR158027
